Relations of Homo sapiens SEMA6A-AS1 in Comparative Toxicogenomics Database, through Pathway Commons

SEMA6A-AS1 is affected by N-Nitrosopyrrolidine [PMID 32234424]; O-methyleugenol [PMID 32234424]; acrylamide [PMID 32763439]; aflatoxin B1 [PMID 32234424]; aristolochic acid A [PMID 33212167]; benzo[a]pyrene [PMID 32234424]; benzo[e]pyrene [PMID 30157460]; methapyrilene [PMID 30157460]; triclosan [PMID 30510588].